# probable acetyltransferase (PA0249)

Organism: Pseudomonas aeruginosa PAO1
Location: Unknown
Specific function: N-acetyltransferase activity

## Gene Ontology
Function: N-acetyltransferase activity